SARS-CoV-2 spike binding to ACE2 on brain cells leading to neuroinflammation and encephalitis
Homo sapiens pathway, WikiPathways WP5701
Classified as: brain disease pathway; encephalitis; astrocyte; microglial cell

Molecular Adverse Outcome Pathway for AOP 374, "Binding of Sars-CoV-2 spike protein to ACE 2 receptors expressed on brain cells (neuronal and non-neuronal) leads to neuroinflammation resulting in encephalitis". Key Event nodes and the relationships between them are from AOP-Wiki RDF 97191db (2026-08-01); the green pathway nodes are the molecular pathways mapped to each Key Event and approved in the molAOP Builder (snapshot 2026-08-13).

Interactions (the order is not curated; it follows the arrows of the diagram):
1. KE1739: Binding to ACE2 leads to KE188: Neuroinflammation
2. KE188: Neuroinflammation -- [Neuroinflammation]
3. KE188: Neuroinflammation -- [Neuroinflammation and glutamatergic signaling]
4. KE188: Neuroinflammation -- [Post-COVID neuroinflammation]
5. KE188: Neuroinflammation leads to KE352: N/A, Neurodegeneration
6. KE188: Neuroinflammation leads to KE1841: Encephalitis
7. KE352: N/A, Neurodegeneration -- [Involvement of δ-secretase in neurodegenerative diseases]
8. KE352: N/A, Neurodegeneration leads to KE1841: Encephalitis
9. KE1841: Encephalitis -- [Neuroinflammation]

Linked pathways: Neuroinflammation; Neuroinflammation and glutamatergic signaling; Post-COVID neuroinflammation; Involvement of δ-secretase in neurodegenerative diseases
Notes on components:
- [Neuroinflammation]: molAOP Builder mapping: high confidence, other connection; assessment relationship=None, basis=None, specificity=None, coverage=None; approved 2026-02-12T10:40:08
- [Neuroinflammation and glutamatergic signaling]: molAOP Builder mapping: medium confidence, other connection; assessment relationship=bidirectional, basis=likely, specificity=includes, coverage=minor; approved 2026-08-11T11:44:36.620106
- [Post-COVID neuroinflammation]: molAOP Builder mapping: high confidence, responsive connection; assessment relationship=None, basis=None, specificity=None, coverage=None; approved 2026-02-11T11:29:39
- [Involvement of δ-secretase in neurodegenerative diseases]: molAOP Builder mapping: medium confidence, other connection; assessment relationship=bidirectional, basis=known, specificity=includes, coverage=minor; approved 2026-08-11T12:42:38.002069
- [Neuroinflammation]: molAOP Builder mapping: medium confidence, responsive connection; assessment relationship=responsive, basis=known, specificity=includes, coverage=minor; approved 2026-08-10T08:05:34.673262
References:
- Martens M et al. (2022) Providing Adverse Outcome Pathways from the AOP-Wiki in a Semantic Web Format to Increase Usability and Accessibility of the Content Appl In Vitro Toxicol. PMID 35388368
- Martens M et al. (2018) Introducing WikiPathways as a Data-Source to Support Adverse Outcome Pathways for Regulatory Risk Assessment of Chemicals and Nanomaterials Front Genet. PMID 30622555